Pyrimidine metabolism in Corynebacterium striatum
Subsystem of iCstrKCNa01FB23 (BioModels MODEL2304270005), a genome-scale metabolic model of Corynebacterium striatum. It holds 40 reactions and 29 genes.

1. Carbamoyl-phosphate synthase (glutamine-hydrolysing), EC 6.3.5.5
   2 ATP + L-Glutamine + H2O + Bicarbonate → 2 ADP + Carbamoyl phosphate + L-Glutamate + 2 H+ + Phosphate  (cytosol)
   Genes: WP_086891462 or WP_086891463
   Rhea 18633, 18634; KEGG R00575; MetaNetX MNXR33037

2. Aspartate carbamoyltransferase, EC 2.1.3.2
   L-Aspartate + Carbamoyl phosphate → N-Carbamoyl-L-aspartate + H+ + Phosphate  (cytosol)
   Genes: WP_086891465
   Rhea 20013, 20014; KEGG R01397; MetaNetX MNXR856

3. Dihydroorotase, EC 3.5.2.3
   (S)-Dihydroorotate + H2O ⇌ N-Carbamoyl-L-aspartate + H+  (cytosol)
   Genes: WP_086891464
   Rhea 24296, 24297; KEGG R01993; MetaNetX MNXR1576

4. Cytidylate kinase (CMP), EC 2.7.4.25
   ATP + CMP ⇌ ADP + CDP  (cytosol)
   Genes: WP_086892415
   Rhea 11600, 11601; KEGG R00512; MetaNetX MNXR68619

5. Nucleoside-diphosphate kinase (ATP:CDP), EC 2.7.4.6
   ATP + CDP ⇌ ADP + CTP  (cytosol)
   Genes: WP_034657564
   Rhea 25237, 25238; KEGG R00570; MetaNetX MNXR69531

6. Nucleoside-triphosphatase (CTP), EC 3.6.1.5
   CTP + H2O → CDP + H+ + Phosphate  (cytosol)
   Genes: WP_086891842
   Rhea 29387, 29388; KEGG R00569; MetaNetX MNXR55788

7. Ribonucleoside-diphosphate reductase (CDP), EC 1.17.4.1
   CDP + Reduced thioredoxin → DCDP + H2O + Oxidized thioredoxin  (cytosol)
   Genes: WP_086890559 or WP_086890791 or (WP_046645813 and WP_086890792) or (WP_086890792 and WP_086890861)
   KEGG R02024; MetaNetX MNXR84122

8. Cytidylate kinase (dCMP), EC 2.7.4.25
   ATP + DCMP ⇌ ADP + DCDP  (cytosol)
   Genes: WP_086892415
   Rhea 25094, 25095; KEGG R01665; MetaNetX MNXR68625

9. Nucleoside-diphosphate kinase (ATP:dCDP), EC 2.7.4.6
   ATP + DCDP ⇌ ADP + DCTP  (cytosol)
   Genes: WP_034657564
   Rhea 27678, 27679; KEGG R02326; MetaNetX MNXR69535

10. Nucleoside triphosphate pyrophosphorylase (dctp), EC 3.6.1.65
   DCTP + H2O → DCMP + H+ + Diphosphate  (cytosol)
   Genes: WP_086891482 or WP_086891609 or WP_086891703
   Rhea 22636, 22637; KEGG R01668; MetaNetX MNXR3898

11. Nucleoside triphosphate pyrophosphorylase (ctp), EC 3.6.1.8
   CTP + H2O → CMP + H+ + Diphosphate  (cytosol)
   Genes: WP_086891482 or WP_086891609 or WP_086891703
   Rhea 27762, 27763; KEGG R00515; MetaNetX MNXR3899

12. Ribonucleoside triphosphate reductase  CTP, EC 1.17.4.2
   CTP + Reduced thioredoxin → DCTP + H2O + Oxidized thioredoxin  (cytosol)
   Genes: WP_086892090
   KEGG R02022; MetaNetX MNXR84131

13. Nucleoside-diphosphate kinase (ATP:UDP), EC 2.7.4.6
   ATP + UDP ⇌ ADP + UTP  (cytosol)
   Genes: WP_034657564
   Rhea 25098, 25099; KEGG R00156; MetaNetX MNXR69530

14. Nucleoside triphosphate pyrophosphorylase (utp), EC 3.6.1.8
   H2O + UTP → H+ + Diphosphate + UMP  (cytosol)
   Genes: WP_086891703
   Rhea 29395, 29396; KEGG R00662; MetaNetX MNXR3903

15. 5'-nucleotidase (UMP), EC 3.1.3.5
   H2O + UMP → Phosphate + Uridine  (cytosol)
   Genes: WP_086890447
   Rhea 29359, 29360; KEGG R00963; MetaNetX MNXR3875

16. Uridine hydrolase, EC 3.2.2.3
   H2O + Uridine → D-Ribose + Uracil  (cytosol)
   Genes: WP_086891185
   Rhea 15577, 15578; KEGG R01080; MetaNetX MNXR70066

17. Uracil phosphoribosyltransferase, EC 2.4.2.9
   5-Phospho-alpha-D-ribose 1-diphosphate + Uracil → Diphosphate + UMP  (cytosol)
   Genes: WP_086891466 or WP_086891967 or WP_086892518
   Rhea 13017, 13018; KEGG R00966; MetaNetX MNXR70061

18. UMP kinase, EC 2.7.4.4
   ATP + UMP ⇌ ADP + UDP  (cytosol)
   Genes: WP_049063482 or WP_086892415
   Rhea 24400, 24401; KEGG R00158; MetaNetX MNXR70052

19. Uridine kinase  ATPUridine, EC 2.7.1.48
   ATP + Uridine → ADP + H+ + UMP  (cytosol)
   Genes: WP_086892518
   Rhea 16825, 16826; KEGG R00964; MetaNetX MNXR5306

20. Uridine kinase (GTP:Uridine), EC 2.7.1.48
   GTP + Uridine → GDP + H+ + UMP  (cytosol)
   Genes: WP_086892518
   Rhea 27650, 27651; KEGG R00968; MetaNetX MNXR70067

21. Uridine kinase (ITP:Uridine), EC 2.7.1.48
   ITP + Uridine → H+ + IDP + UMP  (cytosol)
   Genes: WP_086892518
   KEGG R00970; MetaNetX MNXR70068

22. Ribonucleoside triphosphate reductase  UTP, EC 1.17.4.2
   Reduced thioredoxin + UTP → DUTP + H2O + Oxidized thioredoxin  (cytosol)
   Genes: WP_086892090
   KEGG R02023; MetaNetX MNXR84133

23. DUTP diphosphatase, EC 3.6.1.23
   DUTP + H2O → DUMP + H+ + Diphosphate  (cytosol)
   Genes: WP_086891262 or WP_086891703
   Rhea 10248, 10249; KEGG R02100; MetaNetX MNXR1816

24. 5'-nucleotidase (dUMP), EC 3.1.3.89
   DUMP + H2O → Deoxyuridine + Phosphate  (cytosol)
   Genes: WP_086890447
   Rhea 29355, 29356; KEGG R02102; MetaNetX MNXR3871

25. Deoxyuridine kinase (ATP:Deoxyuridine), EC 2.7.1.21
   ATP + Deoxyuridine → ADP + DUMP + H+  (cytosol)
   Rhea 28206, 28207; KEGG R02099; MetaNetX MNXR1812

26. Thymidylate synthase, EC 2.1.1.45
   DUMP + 5,10-Methylenetetrahydrofolate → 7,8-Dihydrofolate + DTMP  (cytosol)
   Genes: WP_086891189 or WP_086891774
   Rhea 12104, 12105; KEGG R02101; MetaNetX MNXR5095

27. DTMP kinase, EC 2.7.4.9
   ATP + DTMP ⇌ ADP + DTDP  (cytosol)
   Genes: WP_086891850
   Rhea 13517, 13518; KEGG R02094; MetaNetX MNXR68764

28. Nucleoside-diphosphate kinase (ATP:dTDP), EC 2.7.4.6
   ATP + DTDP ⇌ ADP + DTTP  (cytosol)
   Genes: WP_034657564
   Rhea 27682, 27683; KEGG R02093; MetaNetX MNXR69532

29. 5'-nucleotidase (dTMP), EC 3.1.3.89
   DTMP + H2O → Phosphate + Thymidine  (cytosol)
   Genes: WP_086890447
   Rhea 11080, 11081; KEGG R01569; MetaNetX MNXR3878

30. Thymidine kinase (ATP:thymidine), EC 2.7.1.21
   ATP + Thymidine → ADP + DTMP + H+  (cytosol)
   Rhea 19129, 19130; KEGG R01567; MetaNetX MNXR5091

31. Nucleoside-diphosphate kinase (ATP:dUDP), EC 2.7.4.6
   ATP + DUDP ⇌ ADP + DUTP  (cytosol)
   Genes: WP_034657564
   Rhea 28582, 28583; KEGG R02331; MetaNetX MNXR69534

32. 5'-nucleotidase (UMP), EC 3.1.3.5
   H2O + UMP → Phosphate + Uridine  (periplasm)
   Genes: WP_086891288
   Rhea 29359, 29360; KEGG R00963; MetaNetX MNXR3875

33. 5'-nucleotidase (CMP), EC 3.1.3.91
   CMP + H2O → Cytidine + Phosphate  (cytosol)
   Rhea 29367, 29368; KEGG R00511; MetaNetX MNXR3877

34. Cytidine hydrolase, EC 3.2.2.8
   Cytidine + H2O → Cytosine + D-Ribose  (cytosol)
   Genes: WP_086891185
   Rhea 27958, 27959; KEGG R02137; MetaNetX MNXR68617

35. ATP:cytidine 5'-phosphotransferase, EC 2.7.1.48
   ATP + Cytidine → ADP + CMP + H+  (cytosol)
   Genes: WP_086892518
   Rhea 24674, 24675; KEGG R00513; MetaNetX MNXR1376

36. Cytidine kinase (GTP), EC 2.7.1.48
   Cytidine + GTP → CMP + GDP + H+  (cytosol)
   Genes: WP_086892518
   Rhea 28162, 28163; KEGG R00517; MetaNetX MNXR68618

37. ITP:cytidine 5'-phosphotransferase, EC 2.7.1.48
   Cytidine + ITP → CMP + H+ + IDP  (cytosol)
   Genes: WP_086892518
   KEGG R00962; MetaNetX MNXR73711

38. Orotidine-5'-phosphate decarboxylase, EC 4.1.1.23
   H+ + Orotidine 5'-phosphate → CO2 + UMP  (cytosol)
   Genes: WP_086891461
   Rhea 11596, 11597; KEGG R00965; MetaNetX MNXR3967

39. Orotate phosphoribosyltransferase, EC 2.4.2.10
   Orotidine 5'-phosphate + Diphosphate ⇌ Orotate + 5-Phospho-alpha-D-ribose 1-diphosphate  (cytosol)
   Genes: WP_086890651
   Rhea 10380, 10381; KEGG R01870; MetaNetX MNXR69599

40. Ribonucleoside-diphosphate reductase (UDP), EC 1.17.4.1
   Reduced thioredoxin + UDP → DUDP + H2O + Oxidized thioredoxin  (cytosol)
   Genes: WP_086890559 or WP_086890791 or WP_086890861
   KEGG R02018; MetaNetX MNXR84124